Caption: Pathways of T cell reconstitution after HSCT and influencing factors. Immune reconstitution of T cells after HSCT contains two pathways: peripheral pathway (thymus-independent) and central pathway (thymus-dependent). CLP = common lymphoid progenitor, CMP = common myeloid progenitors, ETP = early T-cell precursor, GMP = granulocyte-macrophage progenitors, HSC = hematopoietic stem cell, MEP = megakaryocyte-erythrocyte progenitors, MPP = multipotent progenitors, Tcm = central memory T cell, Tem = effector memory T cell, Teff = terminally differentiated effector T cell, Tn = naïve T cell
Paper: T Cell immune reconstitution after allo-HSCT: key factors and implications. Weiqian Dai, et al. Blood Sci. 2025 Dec;7(4). PMC12672197, F1
Pathway figure: Pathways of T cell reconstitution after HSCT and influencing factors
